Taxifolin (cpd01135) in ModelSEED biochemistry

formula C15H12O7, charge 0, mass 304.0; SMILES O=C1c2c(O)cc(O)cc2O[C@H](c2ccc(O)c(O)c2)[C@H]1O; InChIKey CXQWRCVTCMQVQX-LSDHHAIUSA-N

Synonyms: (+)-Dihydroquercetin; (+)-Taxifolin; (2R,3R)-2-(3,4-dihydroxyphenyl)-2,3-dihydro-3,5,7-trihydroxy-4H-1-benzopyran-4-one; (2R,3R)-2-(3,4-dihydroxyphenyl)-3,5,7-trihydroxy-2,3-dihydro-4H-chromen-4-one; (2R,3R)-dihydroquercetin; (2R-trans)-2-(3,4-dihydroxyphenyl)-2,3-dihydro-3,5,7-trihydroxy-4-benzopyrone; trans dihydroquercetin; Dihydroquercetin

KEGG C01617; MetaCyc CPD-474; ChEBI 17948

Formed in:
- NADPH + O2 + H+ + Aromadendrin => H2O + NADP + Taxifolin (rxn02239, EC 1.14.13.21, 1.14.13.88)
- NADP + Resivit <=> NADPH + H+ + Taxifolin (rxn02598, EC 1.1.1.219)
- O2 + 2-Oxoglutarate + Eriodictyol => CO2 + Succinate + Taxifolin (rxn02602, EC 1.14.11.9)
- O2 + 2-Oxoglutarate + Resivit => H2O + CO2 + Succinate + Taxifolin (rxn03989, EC 1.14.11.19)
- NADPH + O2 + Aromadendrin => NADP + Taxifolin (rxn30851)
- NADPH + O2 + Dihydrokaempferol <=> H2O + NADP + Taxifolin (rxn31370, EC 1.14.13.21)
- O2 + Aromadendrin + Reduced flavin <=> H2O + H+ + Taxifolin + Flavin (rxn47424)
- O2 + Aromadendrin + reduced [NADPH--hemoprotein reductase] <=> H2O + H+ + Taxifolin + oxidized [NADPH--hemoprotein reductase] (rxn54990)
- Acceptor + a (2R,3S)-leucocyanidin <=> H+ + Taxifolin + Donor-H2 (rxn58807)
Consumed in:
- O2 + 2-Oxoglutarate + Taxifolin => H2O + CO2 + Succinate + Quercetin (rxn01559, EC 1.14.11.23)
- NADH + O2 + H+ + Taxifolin => H2O + NAD + 2,3-Dihydrogossypetin (rxn02599, EC 1.14.13.19)
- NADPH + O2 + H+ + Taxifolin => H2O + NADP + 2,3-Dihydrogossypetin (rxn02600, EC 1.14.13.19)
- NADPH + O2 + H+ + Taxifolin => H2O + NADP + Ampelopsin (rxn02601, EC 1.14.13.88)
- O2 + H+ + Taxifolin + NADH-P-OR-NOP <=> H2O + 2,3-Dihydrogossypetin + NAD-P-OR-NOP (rxn27276, EC 1.14.13.19)
- O2 + 2-Oxoglutarate + Taxifolin <=> CO2 + Succinate + CPD-520 (rxn30852)
- NADPH + Taxifolin <=> NADP + Leucocyanidin (rxn31372, EC 1.1.1.219)
- S-Adenosyl-L-methionine + Taxifolin <=> S-Adenosyl-homocysteine + H+ + (+)-3'-methyltaxifolin (rxn44649)
- O2 + Taxifolin + Reduced flavin <=> H2O + H+ + Ampelopsin + Flavin (rxn46350)
- NADH + O2 + H+ + Taxifolin => H2O + NAD + (2R,3R)-2,3-dihydrogossypetin (rxn49344)
- NADPH + O2 + H+ + Taxifolin => H2O + NADP + (2R,3R)-2,3-dihydrogossypetin (rxn49345)
- O2 + Taxifolin + reduced [NADPH--hemoprotein reductase] <=> H2O + H+ + Ampelopsin + oxidized [NADPH--hemoprotein reductase] (rxn54991)